Drug: Baloxavir marboxil (JAN/USAN/INN)
KEGG drug D11021
Also called: Xofluza (TN)

[Properties]
* Formula: C27H23F2N3O7S
* Exact mass: 571.1225
* Mol weight: 571.55

[Efficacy]
* Antiviral, cap-dependent endonuclease inhibitor

[Diseases]
* Influenza

[Targets]
* Influenza A virus polymerase acidic protein

[Pathways of the targets]
* Viral genome structure (ko03230)
* Viral replication (ko03240)
* Influenza A (ko05164)

[Class]
* Antiviral
* DG03029  Anti-influenza virus agent

[Classification]
* Anatomical Therapeutic Chemical (ATC) classification > J ANTIINFECTIVES FOR SYSTEMIC USE > J05 ANTIVIRALS FOR SYSTEMIC USE > J05A DIRECT ACTING ANTIVIRALS > J05AX Other antivirals > J05AX25 Baloxavir marboxil
* USP drug classification > Antivirals > Anti-influenza Agents > Baloxavir Marboxil
* Therapeutic category of drugs in Japan > 6  Agents against pathologic organisms and parasites > 62  Chemotherapeutics > 625  Antivirals > 6250  Antivirals
* Drug groups > Antiviral > DG03029  Anti-influenza virus agent > DG02962  Baloxavir
* Drug classes > Antiviral > DG03029  Anti-influenza virus agent
* Antimicrobials > Antivirals > Genome replication inhibitor > Other inhibitor
* New drug approvals in the USA [br08319.html] > New molecular entities and new therapeutic biological products
* New drug approvals in Europe [br08329.html] > European public assessment reports (EPAR) authorised medicine
* New drug approvals in Japan [br08318.html] > Drugs with new active ingredients
* New drug approvals in the USA, Europe and Japan [br08328.html] > Approval dates by FDA, EMA and PMDA

[Comment]
* Antiviral for the treatment of influenza A and B
* Active form of prodrug: Baloxavir
* Therapeutic category: 6250
* ATC code: J05AX25
* Chemical structure group: DG02962
* Product (DG02962): D11021<JP/US>

[Cross-references]
* CAS: 1985606-14-1
* PubChem: 348350493
